UDP-N-acetyl-alpha-D-glucosamine biosynthesis in Kineococcus radiotolerans (strain ATCC BAA-149 / DSM 14245 / SRS30216)

Class: Nucleotide-sugar biosynthesis

Sub-pathway: N-acetyl-alpha-D-glucosamine 1-phosphate from alpha-D-glucosamine 6-phosphate (route II)
Step 2 of 2: Bifunctional protein GlmU, gene glmU (Krad_1051), UniProt A6W6V0, EC 2.7.7.23, 2.3.1.157
  alpha-D-glucosamine 1-phosphate + acetyl-CoA = N-acetyl-alpha-D-glucosamine 1-phosphate + CoA + H(+) [RHEA:13725]
  N-acetyl-alpha-D-glucosamine 1-phosphate + UTP + H(+) = UDP-N-acetyl-alpha-D-glucosamine + diphosphate [RHEA:13509]
  Cofactors: Mg(2+)
  Location: Cytoplasm
  Function: Catalyzes the last two sequential reactions in the de novo biosynthetic pathway for UDP-N-acetylglucosamine (UDP-GlcNAc). The C-terminal domain catalyzes the transfer of acetyl group from acetyl coenzyme A to glucosamine-1-phosphate (GlcN-1-P) to produce N-acetylglucosamine-1-phosphate (GlcNAc-1-P), which is converted into UDP-GlcNAc by the transfer of uridine 5-monophosphate (from uridine 5-triphosphate), a reaction catalyzed by the N-terminal domain.
  Evidence for the pathway: by sequence model

Sub-pathway: UDP-N-acetyl-alpha-D-glucosamine from N-acetyl-alpha-D-glucosamine 1-phosphate
Step 1 of 1: Bifunctional protein GlmU, gene glmU (Krad_1051), UniProt A6W6V0, EC 2.7.7.23, 2.3.1.157
  alpha-D-glucosamine 1-phosphate + acetyl-CoA = N-acetyl-alpha-D-glucosamine 1-phosphate + CoA + H(+) [RHEA:13725]
  N-acetyl-alpha-D-glucosamine 1-phosphate + UTP + H(+) = UDP-N-acetyl-alpha-D-glucosamine + diphosphate [RHEA:13509]
  Cofactors: Mg(2+)
  Location: Cytoplasm
  Evidence for the pathway: by sequence model
